A lipid-related gene of Mus musculus (LIPID MAPS Proteome Database).

EC Number: 2.3.1.51
Catalytic Activity: Acyl-CoA + 1-acyl-sn-glycerol 3-phosphate = CoA + 1,2-diacyl-sn-glycerol 3-phosphate.
Function: Converts lysophosphatidic acid (LPA) into phosphatidic acid by incorporating an acyl moiety at the sn-2 position of the glycerol backbone. Acts on LPA containing saturated or unsaturated fatty acids C15:0-C20:4 at the sn-1 position using C18:1-CoA as the acyl donor. Also acts on lysophosphatidylethanolamine using oleoyl-CoA, but not arachidonoyl-CoA, and lysophosphatidylinositol using arachidonoyl-CoA, but not oleoyl-CoA. Activity toward lysophosphatidylglycerol not detectable. {ECO:0000269 PubMed:15367102}.
Pathway: Phospholipid metabolism; CDP-diacylglycerol biosynthesis; CDP-diacylglycerol from sn-glycerol 3-phosphate: step 2/3.
Similarity: Belongs to the 1-acyl-sn-glycerol-3-phosphate acyltransferase family. {ECO:0000305}.
Subcellular Location: Endoplasmic reticulum membrane {ECO:0000250}; Multi-pass membrane protein {ECO:0000250}. Nucleus envelope {ECO:0000250}. Mitochondrion {ECO:0000250}.
Tissue Specificity: Widely expressed. {ECO:0000269 PubMed:15367102}.
BioCyc pathways: triacylglycerol biosynthesis
Reactome pathways: Glycerophospholipid biosynthesis; Synthesis of PA
GO function: 1-acylglycerol-3-phosphate O-acyltransferase activity (IDA)
GO process: acylglycerol metabolic process (IDA); CDP-diacylglycerol biosynthetic process (IEA); hematopoietic progenitor cell differentiation (IGI)
GO component: endoplasmic reticulum (IEA); integral component of membrane (IEA); mitochondrion (IDA); nucleus (IEA)
Domains: Phospholipid/glycerol acyltransferase

The entry described above is Agpat5, 1-acylglycerol-3-phosphate O-acyltransferase 5 (lysophosphatidic acid acyltransferase, epsilon) (Mus musculus).